A biochemical reaction

Equation
alpha-D-Glucose 6-phosphate <=> beta-D-Glucose 6-phosphate

Compounds
- alpha-D-Glucose 6-phosphate (C00668, C6H13O9P)
- beta-D-Glucose 6-phosphate (C01172, C6H13O9P)

Substrate-product pairs
- alpha-D-Glucose 6-phosphate / beta-D-Glucose 6-phosphate (RC00563)

Pathways
- Glycolysis / Gluconeogenesis (map00010)
- Pentose phosphate pathway (map00030)
- Metabolic pathways (map01100)
- Biosynthesis of secondary metabolites (map01110)
- Microbial metabolism in diverse environments (map01120)

Modules
- Pentose phosphate pathway (Pentose phosphate cycle) (M00004)

Name of this reaction: alpha-D-Glucose 6-phosphate ketol-isomerase
KEGG reaction R02739

Enzymes
- glucose-6-phosphate 1-epimerase (EC 5.1.3.15)
- glucose-6-phosphate isomerase (EC 5.3.1.9)

Orthologs
- glucose-6-phosphate 1-epimerase (K01792): budding yeast YMR099C; Arabidopsis AT3G01590, AT3G61610, AT4G23730, AT4G25900, AT5G14500, AT5G57330, AT5G66530; E. coli yeaD
- glucose-6-phosphate isomerase (GPI, pgi, K01810): human GPI; budding yeast PGI1; Arabidopsis PGI1, AT5G42740; E. coli pgi
- glucose-6-phosphate isomerase, archaeal (pgi1, K06859)
- transaldolase / glucose-6-phosphate isomerase (tal-pgi, K13810)
- glucose/mannose-6-phosphate isomerase (pgi-pmi, K15916)

Cross-references
- RHEA: 16252

References
- SALAS M et al. SPONTANEOUS AND ENZYMATICALLY CATALYZED ANOMERIZATION OF GLUCOSE 6-PHOSPHATE AND  ANOMERIC SPECIFICITY OF RELATED ENZYMES. J Biol Chem 240:561-8 (1965) PMID:14275652
